Rex regulon
Eubacterium rectale ATCC 33656, RegPrecise 3

Biological process: Energy metabolism
Effector: NADH
Regulator family: Rex
Regulator locus tag: EUBREC_1967
Regulog: Rex - Clostridia-3
Regulator type: Transcription factor
Regulation mode: repressor
Size: 12 genes in 10 operons
Method: comparative genomics reconstruction; positions are relative to the first gene's start codon

Regulated operons:
- crt. Site: TTGACAAAAATTTGTCAA at -91 (score 4.8). Genes: crt (EUBREC_1017): 3-hydroxybutyryl-CoA dehydratase (EC 4.2.1.55).
- cat2. Site: TTGTTATTTTTTTAACGT at -60 (score 5.2). Genes: cat2 (EUBREC_3075): 4-hydroxybutyrate:acetyl-CoA CoA transferase (EC 2.3.1.-).
- pfkA. Site: ATGATAATTTTTTAACAT at -18 (score 5.3). Genes: pfkA (EUBREC_1058): 6-phosphofructokinase (EC 2.7.1.11).
- EUBREC_0733. Sites: TTGACAAATTATTAACAA at -111 (score 5.3); TTGTTAAAAAATTAACAG at -54 (score 5.4). Genes: EUBREC_0733: 3-ketoacyl-CoA thiolase (EC 2.3.1.16).
- aroE-kefA-aroD. Site: TTGTTAAGTTTTTAACGA at -98 (score 5). Genes: aroE (EUBREC_2843): Shikimate/quinate 5-dehydrogenase I beta (EC 1.1.1.282); kefA (EUBREC_2842): potassium efflux system KefA; aroD (EUBREC_2841): 3-dehydroquinate dehydratase I (EC 4.2.1.10).
- phf1. Site: TTGTGAAAAAAATAACAA at -219 (score 5.3). Genes: phf1 (EUBREC_2390): [Fe] hydrogenase (EC 1.12.7.2).
- rex. Site: ATGTTAAATTCTTAACAC at -225 (score 4.8). Genes: rex (EUBREC_1967): Redox-sensitive transcriptional regulator (AT-rich DNA-binding protein).
- fba. Site: GTGTTAAAAATTTAACTT at -78 (score 5). Genes: fba (EUBREC_0700): Fructose-bisphosphate aldolase class II (EC 4.1.2.13).
- pckA. Site: TTGATTTTTTTTTAACAA at -82 (score 5.1). Genes: pckA (EUBREC_2002): Phosphoenolpyruvate carboxykinase [ATP] (EC 4.1.1.49).
- gap. Site: TAGTGAAAATTTTAACAA at -78 (score 5.2). Genes: gap (EUBREC_1522): NAD-dependent glyceraldehyde-3-phosphate dehydrogenase (EC 1.2.1.12).
